EICOSATRIENOYL-ACP (cpd26995) in ModelSEED biochemistry

Synonyms: an eicosatrienoyl [acp]

MetaCyc EICOSATRIENOYL-ACP

Formed in:
- NADH + H+ + eicosatrienoyl-2-enoyl [acp] <=> NAD + EICOSATRIENOYL-ACP (rxn23300, EC 1.3.1.-)
Consumed in:
- H2O + EICOSATRIENOYL-ACP <=> H+ + ACP + ETA (rxn23301, EC 3.1.2.14)